nitrate reduction IV (dissimilatory) (MetaCyc pathway; reactions matched in BKMS-react)

- nitrite reductase (cytochrome; ammonia-forming) (EC 1.7.2.2) [Escherichia coli K-12 nrfA]: nitrite + H+ + reduced c-type cytochrome = ammonium + H2O + oxidized c-type cytochrome
   note: natural substrates, generic, protein
   ids: MetaCyc 1.7.2.2-RXN
- nitrate reductase (cytochrome) (EC 1.9.6.1) [Escherichia coli K-12 napA]: nitrate + reduced [NapC protein] + H+ = H2O + oxidized [NapC protein] + nitrite
   note: natural substrates, generic, protein
   ids: MetaCyc NITRATE-REDUCTASE-CYTOCHROME-RXN
Gene names in square brackets are Swiss-Prot proteins with that EC number.